ExsC, exoenzyme S synthesis protein C precursor. S synthesis trans-regulatory protein (exsC, PA1710)

Organism: Pseudomonas aeruginosa PAO1
Location: Cytoplasmic
General function: protein secretion by the type III secretion system, positive regulation of transcription, DNA-templated, pathogenesis, regulation of protein secretion

Gene Ontology:
Component: cytoplasm
Process: protein secretion by the type III secretion system; positive regulation of transcription, DNA-templated; pathogenesis; regulation of protein secretion